Category: Skeletal muscle kidney
Organism: Homo sapiens
Source: UniProt tissue, tissue

Members (2):
1. DYNLT1, RCAN3